ddrgk1 (ZFIN:ZDB-GENE-040426-1050)
Organism: Danio rerio
Type: Gene Ontology causal activity model

Annotated activities:
- ddrgk1 has no recorded molecular function [no data found: GO_REF:0000015]
- ddrgk1 acts causally upstream of or within cartilage development [mutant phenotype: PMID 28263186]